Model of IGF system inhibition strategies and resistance mechanisms
IGF-IR signaling in epithelial to mesenchymal transition and targeting IGF-IR therapy: overview and new insights. Heming Li, et al. Mol Cancer. 2017;16:6. PMC5282886, Fig. 4

Model of IGF system inhibition strategies and resistance mechanisms. Strategies to target the IGF-I/IGF-IR axis included increasing circulating levels of IGF-I and blocking kinase activation of the IGF-IR. The mechanisms of drug resistance are mainly in abnormal autocrine or paracrine expression of ligand IGF-I, not shut down receptor signaling completely (hybrid receptor or IR signaling) or activation of alternative signaling pathway (EGFR or HER2 signaling pathways). IR, insulin receptor; TKI, tyrosine kinase inhibitor; EGFR, epidermal growth factor receptor; HER2, epidermal growth factor 2 receptor

Possible Homo sapiens genes, matched automatically to the figure's text: IGF1R, ERBB2, ERBB3, IGF1
